Targeting molecular pathway
Molecular Pathways: Targeting Protein Tyrosine Phosphatases in Cancer. Lakshmi Reddy Bollu, et al. Clin Cancer Res. ;23(9):2136-2142. PMC5413367, F1

Targeting molecular pathway. Activation of oncogenic PTPs, (SHP2, PTP1B and PTP4A3) by growth factor receptors promotes tumorigenesis, growth, survival and metastasis through activating Ras/raf/MAPK and PI3K/Akt pathways in several human cancers. Targeting these phosphatases reduces the tumor formation, growth, survival and metastatic potential.

Text mining of the figure suggests these Homo sapiens genes: GAB1, SRC, EGFR, EGF
